Ghrelin in promotion of ADMSCs cardiomyocyte differentiation
Ghrelin promotes cardiomyocyte differentiation of adipose tissue‑derived mesenchymal stem cells by DDX17‑mediated regulation of the SFRP4/Wnt/β‑catenin axis. Gui-Bo Liu, et al. Mol Med Rep. 2023 Sep;28(3). PMC10407612, F8

Role of ghrelin in promotion of ADMSCs cardiomyocyte differentiation. Ghrelin promotes differentiation of ADMSCs into cardiomyocyte via activation of the Wnt/β-catenin pathway. DDX17, an upregulated differentially expressed gene after ghrelin treatment, promotes nuclear translocation of β-catenin and inhibits protein expression of SFRP4. DDX17 is involved in ghrelin-induced cardiomyocyte differentiation of ADMSCs, which is associated with regulation of the SFRP4/Wnt/β-catenin axis. ADMSC, adipose tissue-derived mesenchymal stem cell; DDX17, Dead-box helicase 17; SFRP4, Secreted frizzled-related protein 4; GATA4, GATA binding protein 4; MHC, myosin heavy chain; Nkx2.5, NK2 homeobox 5; ISL1, ISL LIM homeobox 1; TNNT2, Troponin T2, cardiac type

Automatic matches of the figure's words to Homo sapiens gene names (unchecked): DDX17, SFRP4, CTNNB1, GATA4, TNNT2
